Regulator: DUSP23
Type: protein
Organism: Homo sapiens
Identifier: Q9BVJ7
Protein name: Dual specificity protein phosphatase 23

Targets:
- DUSP23 stabilizes GCM1 by dephosphorylation at Ser322. PMID 20855292
- DUSP23 down-regulates the activity of MAPK3 by dephosphorylation. PMID 27281782